Source: MetaCyc pathway diagram

Processes:
1. H2O + XXXG xyloglucan oligosaccharide => α-D-xylosyl-(1->6)-β-D-glucosyl-(1->4)-[α-D-xylose-(1,6)-]-β-D-glucose + α-D-xylosyl-(1->6)-β-D-glucosyl- (1->4)-β-D-glucose
   catalysed by: OXG-RCBH [extracellular region]

Pathway name: xyloglucan degradation III (cellobiohydrolase)

Identifier: PWY-6812
